RHEA:27782: 4-hydroxybenzoate polyprenyltransferase

Enzyme classification: EC 2.5.1.39, 4-hydroxybenzoate polyprenyltransferase
Equation: all-trans-octaprenyl diphosphate + 4-hydroxybenzoate = 4-hydroxy-3-(all-trans-octaprenyl)benzoate + diphosphate
Left side:
- all-trans-octaprenyl diphosphate [all-trans-octaprenyl diphosphate(3−)]: CHEBI:57711; formula C40H65O7P2, charge -3; SMILES CC(C)=CCC/C(C)=C/CC/C(C)=C/CC/C(C)=C/CC/C(C)=C/CC/C(C)=C/CC/C(C)=C/CC/C(C)=C/COP(=O)([O-])OP(=O)([O-])[O-]
- 4-hydroxybenzoate: CHEBI:17879; formula C7H5O3, charge -1; SMILES O=C([O-])c1ccc(O)cc1
Right side:
- 4-hydroxy-3-(all-trans-octaprenyl)benzoate [4-hydroxy-3-octaprenylbenzoate]: CHEBI:1617; formula C47H69O3, charge -1; SMILES CC(C)=CCC/C(C)=C/CC/C(C)=C/CC/C(C)=C/CC/C(C)=C/CC/C(C)=C/CC/C(C)=C/CC/C(C)=C/Cc1cc(C(=O)[O-])ccc1O
- diphosphate [diphosphate(3−)]: CHEBI:33019; formula HO7P2, charge -3; SMILES O=P([O-])([O-])OP(=O)([O-])O
Reaction SMILES (left to right): CC(C)=CCC/C(C)=C/CC/C(C)=C/CC/C(C)=C/CC/C(C)=C/CC/C(C)=C/CC/C(C)=C/CC/C(C)=C/COP(=O)([O-])OP(=O)([O-])[O-].O=C([O-])C1=CC=C(O)C=C1>>CC(C)=CCC/C(C)=C/CC/C(C)=C/CC/C(C)=C/CC/C(C)=C/CC/C(C)=C/CC/C(C)=C/CC/C(C)=C/CC1=C(O)C=CC(C(=O)[O-])=C1.O=P([O-])([O-])OP(=O)([O-])O
Status: approved, chemically balanced.
Gene Ontology function: GO:0008412 4-hydroxybenzoate polyprenyltransferase activity
Cross-references: EcoCyc 4OHBENZOATE-OCTAPRENYLTRANSFER-RXN; MetaCyc 4OHBENZOATE-OCTAPRENYLTRANSFER-RXN; KEGG R05615
Specific form of: an all-trans-polyprenyl diphosphate + 4-hydroxybenzoate = a 4-hydroxy-3-(all-trans-polyprenyl)benzoate + diphosphate (RHEA:44504)

Enzymes curated in Swiss-Prot (224 proteins, 224 organisms):
- Escherichia coli (strain K12): ubiA, 4-hydroxybenzoate octaprenyltransferase (P0AGK1; experimental; PMID:4552989)
- Acidovorax ebreus (strain TPSY) (Diaphorobacter sp. (strain TPSY)): ubiA, 4-hydroxybenzoate octaprenyltransferase (B9MBT5; by sequence model)
- Acidovorax sp. (strain JS42): ubiA, 4-hydroxybenzoate octaprenyltransferase (A1W307; by sequence model)
- Acinetobacter baylyi (strain ATCC 33305 / BD413 / ADP1): ubiA, 4-hydroxybenzoate octaprenyltransferase (Q6F9N8; by sequence model)
- Actinobacillus pleuropneumoniae serotype 3 (strain JL03): ubiA, 4-hydroxybenzoate octaprenyltransferase (B0BPA2; by sequence model)
- Actinobacillus pleuropneumoniae serotype 5b (strain L20): ubiA, 4-hydroxybenzoate octaprenyltransferase (A3N0I2; by sequence model)
- Actinobacillus pleuropneumoniae serotype 7 (strain AP76): ubiA, 4-hydroxybenzoate octaprenyltransferase (B3H1F9; by sequence model)
- Aeromonas hydrophila subsp. hydrophila (strain ATCC 7966 / DSM 30187 / BCRC 13018 / CCUG 14551 / JCM 1027 / KCTC 2358 / NCIMB 9240 / NCTC 8049): ubiA, 4-hydroxybenzoate octaprenyltransferase (A0KEP9; by sequence model)
- Aeromonas salmonicida (strain A449): ubiA, 4-hydroxybenzoate octaprenyltransferase (A4STB5; by sequence model)
- Albidiferax ferrireducens (strain ATCC BAA-621 / DSM 15236 / T118) (Rhodoferax ferrireducens): ubiA, 4-hydroxybenzoate octaprenyltransferase (Q21S73; by sequence model)
- Alcanivorax borkumensis (strain ATCC 700651 / DSM 11573 / NCIMB 13689 / SK2): ubiA, 4-hydroxybenzoate octaprenyltransferase (Q0VTA7; by sequence model)
- Aliivibrio fischeri (strain ATCC 700601 / ES114) (Vibrio fischeri): ubiA, 4-hydroxybenzoate octaprenyltransferase (Q5E207; by sequence model)
- Aliivibrio fischeri (strain MJ11) (Vibrio fischeri): ubiA, 4-hydroxybenzoate octaprenyltransferase (B5FCB4; by sequence model)
- Aliivibrio salmonicida (strain LFI1238) (Vibrio salmonicida (strain LFI1238)): ubiA, 4-hydroxybenzoate octaprenyltransferase (B6ENU2; by sequence model)
- Alkalilimnicola ehrlichii (strain ATCC BAA-1101 / DSM 17681 / MLHE-1): ubiA, 4-hydroxybenzoate octaprenyltransferase (Q0A5V9; by sequence model)
- Aromatoleum aromaticum (strain DSM 19018 / LMG 30748 / EbN1) (Azoarcus sp. (strain EbN1)): ubiA, 4-hydroxybenzoate octaprenyltransferase (Q5P5M0; by sequence model)
- Azoarcus olearius: ubiA, 4-hydroxybenzoate octaprenyltransferase (A1K2P1; by sequence model)
- Azotobacter vinelandii (strain DJ / ATCC BAA-1303): ubiA, 4-hydroxybenzoate octaprenyltransferase (C1DK47; by sequence model)
- Blochmanniella floridana: ubiA, 4-hydroxybenzoate octaprenyltransferase (Q7VQU0; by sequence model)
- Blochmanniella pennsylvanica (strain BPEN): ubiA, 4-hydroxybenzoate octaprenyltransferase (Q494A7; by sequence model)
- Burkholderia ambifaria (strain ATCC BAA-244 / DSM 16087 / CCUG 44356 / LMG 19182 / AMMD) (Burkholderia cepacia (strain AMMD)): ubiA, 4-hydroxybenzoate octaprenyltransferase (Q0BI45; by sequence model)
- Burkholderia ambifaria (strain MC40-6): ubiA, 4-hydroxybenzoate octaprenyltransferase (B1YTH7; by sequence model)
- Burkholderia cenocepacia (strain HI2424): ubiA, 4-hydroxybenzoate octaprenyltransferase (A0K4Q5; by sequence model)
- Burkholderia lata (strain ATCC 17760 / DSM 23089 / LMG 22485 / NCIMB 9086 / R18194 / 383): ubiA, 4-hydroxybenzoate octaprenyltransferase (Q39JF0; by sequence model)
- Burkholderia mallei (strain ATCC 23344): ubiA, 4-hydroxybenzoate octaprenyltransferase (Q62H69; by sequence model)
- Burkholderia mallei (strain NCTC 10247): ubiA, 4-hydroxybenzoate octaprenyltransferase (A3MPC2; by sequence model)
- Burkholderia multivorans (strain ATCC 17616 / 249): ubiA, 4-hydroxybenzoate octaprenyltransferase (A9AGE2; by sequence model)
- Burkholderia orbicola (strain AU 1054): ubiA, 4-hydroxybenzoate octaprenyltransferase (Q1BYZ6; by sequence model)
- Burkholderia orbicola (strain MC0-3): ubiA, 4-hydroxybenzoate octaprenyltransferase (B1JVZ5; by sequence model)
- Burkholderia pseudomallei (strain 1106a): ubiA, 4-hydroxybenzoate octaprenyltransferase (A3NZ16; by sequence model)
- Burkholderia pseudomallei (strain 1710b): ubiA, 4-hydroxybenzoate octaprenyltransferase (Q3JNX1; by sequence model)
- Burkholderia pseudomallei (strain 668): ubiA, 4-hydroxybenzoate octaprenyltransferase (A3NDA6; by sequence model)
- Burkholderia pseudomallei (strain K96243): ubiA, 4-hydroxybenzoate octaprenyltransferase (Q63R13; by sequence model)
- Burkholderia thailandensis (strain ATCC 700388 / DSM 13276 / CCUG 48851 / CIP 106301 / E264): ubiA, 4-hydroxybenzoate octaprenyltransferase (Q2SZ16; by sequence model)
- Burkholderia vietnamiensis (strain G4 / LMG 22486) (Burkholderia cepacia (strain R1808)): ubiA, 4-hydroxybenzoate octaprenyltransferase (A4JBP9; by sequence model)
- Chromohalobacter israelensis (strain ATCC BAA-138 / DSM 3043 / CIP 106854 / NCIMB 13768 / 1H11) (Chromohalobacter salexigens): ubiA, 4-hydroxybenzoate octaprenyltransferase (Q1QSG2; by sequence model)
- Citrobacter koseri (strain ATCC BAA-895 / CDC 4225-83 / SGSC4696): ubiA, 4-hydroxybenzoate octaprenyltransferase (A8AN88; by sequence model)
- Colwellia psychrerythraea (strain 34H / ATCC BAA-681) (Vibrio psychroerythus): ubiA, 4-hydroxybenzoate octaprenyltransferase (Q48AL9; by sequence model)
- Coxiella burnetii (strain CbuG_Q212) (Coxiella burnetii (strain Q212)): ubiA, 4-hydroxybenzoate octaprenyltransferase (B6J375; by sequence model)
- Coxiella burnetii (strain CbuK_Q154) (Coxiella burnetii (strain Q154)): ubiA, 4-hydroxybenzoate octaprenyltransferase (B6J612; by sequence model)
- Coxiella burnetii (strain Dugway 5J108-111): ubiA, 4-hydroxybenzoate octaprenyltransferase (A9KGW7; by sequence model)
- Coxiella burnetii (strain RSA 331 / Henzerling II): ubiA, 4-hydroxybenzoate octaprenyltransferase (A9N9X0; by sequence model)
- Coxiella burnetii (strain RSA 493 / Nine Mile phase I): ubiA, 4-hydroxybenzoate octaprenyltransferase (Q83F93; by sequence model)
- Cronobacter sakazakii (strain ATCC BAA-894) (Enterobacter sakazakii): ubiA, 4-hydroxybenzoate octaprenyltransferase (A7MPP0; by sequence model)
- Cupriavidus metallidurans (strain ATCC 43123 / DSM 2839 / NBRC 102507 / CH34) (Ralstonia metallidurans): ubiA, 4-hydroxybenzoate octaprenyltransferase (Q1LJ64; by sequence model)
- Cupriavidus necator (strain ATCC 17699 / DSM 428 / KCTC 22496 / NCIMB 10442 / H16 / Stanier 337) (Ralstonia eutropha): ubiA, 4-hydroxybenzoate octaprenyltransferase (Q0K739; by sequence model)
- Cupriavidus pinatubonensis (strain JMP 134 / LMG 1197) (Cupriavidus necator (strain JMP 134)): ubiA, 4-hydroxybenzoate octaprenyltransferase (Q46XG9; by sequence model)
- Dechloromonas aromatica (strain RCB): ubiA, 4-hydroxybenzoate octaprenyltransferase (Q47J11; by sequence model)
- Ectopseudomonas mendocina (strain ymp) (Pseudomonas mendocina): ubiA, 4-hydroxybenzoate octaprenyltransferase (A4Y0P0; by sequence model)
- Edwardsiella ictaluri (strain 93-146): ubiA, 4-hydroxybenzoate octaprenyltransferase (C5B704; by sequence model)
- Enterobacter sp. (strain 638): ubiA, 4-hydroxybenzoate octaprenyltransferase (A4W5F3; by sequence model)
- Escherichia coli (strain 55989 / EAEC): ubiA, 4-hydroxybenzoate octaprenyltransferase (B7LAY8; by sequence model)
- Escherichia coli (strain ATCC 8739 / DSM 1576 / NBRC 3972 / NCIMB 8545 / WDCM 00012 / Crooks): ubiA, 4-hydroxybenzoate octaprenyltransferase (B1IUL2; by sequence model)
- Escherichia coli (strain K12 / DH10B): ubiA, 4-hydroxybenzoate octaprenyltransferase (B1XC39; by sequence model)
- Escherichia coli (strain K12 / MC4100 / BW2952): ubiA, 4-hydroxybenzoate octaprenyltransferase (C5A133; by sequence model)
- Escherichia coli (strain SE11): ubiA, 4-hydroxybenzoate octaprenyltransferase (B6I5Q5; by sequence model)
- Escherichia coli (strain SMS-3-5 / SECEC): ubiA, 4-hydroxybenzoate octaprenyltransferase (B1LPK5; by sequence model)
- Escherichia coli (strain UTI89 / UPEC): ubiA, 4-hydroxybenzoate octaprenyltransferase (Q1R3P6; by sequence model)
- Escherichia coli O127:H6 (strain E2348/69 / EPEC): ubiA, 4-hydroxybenzoate octaprenyltransferase (B7UPK1; by sequence model)
- Escherichia coli O139:H28 (strain E24377A / ETEC): ubiA, 4-hydroxybenzoate octaprenyltransferase (A7ZUR2; by sequence model)
- Escherichia coli O157:H7: ubiA, 4-hydroxybenzoate octaprenyltransferase (P0AGK3; by sequence model)
- Escherichia coli O157:H7 (strain EC4115 / EHEC): ubiA, 4-hydroxybenzoate octaprenyltransferase (B5Z181; by sequence model)
- Escherichia coli O17:K52:H18 (strain UMN026 / ExPEC): ubiA, 4-hydroxybenzoate octaprenyltransferase (B7NFY4; by sequence model)
- Escherichia coli O1:K1 / APEC: ubiA, 4-hydroxybenzoate octaprenyltransferase (A1AIL7; by sequence model)
- Escherichia coli O45:K1 (strain S88 / ExPEC): ubiA, 4-hydroxybenzoate octaprenyltransferase (B7MJ30; by sequence model)
- Escherichia coli O6:H1 (strain CFT073 / ATCC 700928 / UPEC): ubiA, 4-hydroxybenzoate octaprenyltransferase (P0AGK2; by sequence model)
- Escherichia coli O6:K15:H31 (strain 536 / UPEC): ubiA, 4-hydroxybenzoate octaprenyltransferase (Q0TA22; by sequence model)
- Escherichia coli O7:K1 (strain IAI39 / ExPEC): ubiA, 4-hydroxybenzoate octaprenyltransferase (B7NS04; by sequence model)
- Escherichia coli O8 (strain IAI1): ubiA, 4-hydroxybenzoate octaprenyltransferase (B7M7V3; by sequence model)
- Escherichia coli O81 (strain ED1a): ubiA, 4-hydroxybenzoate octaprenyltransferase (B7MRH2; by sequence model)
- Escherichia coli O9:H4 (strain HS): ubiA, 4-hydroxybenzoate octaprenyltransferase (A8A7E0; by sequence model)
- Escherichia fergusonii (strain ATCC 35469 / DSM 13698 / CCUG 18766 / IAM 14443 / JCM 21226 / LMG 7866 / NBRC 102419 / NCTC 12128 / CDC 0568-73): ubiA, 4-hydroxybenzoate octaprenyltransferase (B7LL12; by sequence model)
- Francisella philomiragia subsp. philomiragia (strain ATCC 25017 / CCUG 19701 / FSC 153 / O#319-036): ubiA, 4-hydroxybenzoate octaprenyltransferase (B0U042; by sequence model)
- Francisella tularensis subsp. holarctica (strain FTNF002-00 / FTA): ubiA, 4-hydroxybenzoate octaprenyltransferase (A7NA50; by sequence model)
- Francisella tularensis subsp. holarctica (strain LVS): ubiA, 4-hydroxybenzoate octaprenyltransferase (Q2A564; by sequence model)
- Francisella tularensis subsp. holarctica (strain OSU18): ubiA, 4-hydroxybenzoate octaprenyltransferase (Q0BNI0; by sequence model)
- Francisella tularensis subsp. mediasiatica (strain FSC147): ubiA, 4-hydroxybenzoate octaprenyltransferase (B2SF41; by sequence model)
- Francisella tularensis subsp. novicida (strain ATCC 15482 / CCUG 33449 / U112): ubiA, 4-hydroxybenzoate octaprenyltransferase (A0Q4X3; by sequence model)
- Francisella tularensis subsp. tularensis (strain FSC 198): ubiA, 4-hydroxybenzoate octaprenyltransferase (Q14HY6; by sequence model)
- Francisella tularensis subsp. tularensis (strain SCHU S4 / Schu 4): ubiA, 4-hydroxybenzoate octaprenyltransferase (Q5NGI4; by sequence model)
- Francisella tularensis subsp. tularensis (strain WY96-3418): ubiA, 4-hydroxybenzoate octaprenyltransferase (A4IYU3; by sequence model)
- Haemophilus ducreyi (strain 35000HP / ATCC 700724): ubiA, 4-hydroxybenzoate octaprenyltransferase (Q7VL38; by sequence model)
- Hahella chejuensis (strain KCTC 2396): ubiA, 4-hydroxybenzoate octaprenyltransferase (Q2SNV5; by sequence model)
- Halorhodospira halophila (strain DSM 244 / SL1) (Ectothiorhodospira halophila (strain DSM 244 / SL1)): ubiA, 4-hydroxybenzoate octaprenyltransferase (A1WVM9; by sequence model)
- Herminiimonas arsenicoxydans: ubiA, 4-hydroxybenzoate octaprenyltransferase (A4G1Y9; by sequence model)
- Histophilus somni (strain 129Pt) (Haemophilus somnus): ubiA, 4-hydroxybenzoate octaprenyltransferase (Q0I0W3; by sequence model)
- Histophilus somni (strain 2336) (Haemophilus somnus): ubiA, 4-hydroxybenzoate octaprenyltransferase (B0UUY3; by sequence model)
- Hydrogenovibrio crunogenus (strain DSM 25203 / XCL-2) (Thiomicrospira crunogena): ubiA, 4-hydroxybenzoate octaprenyltransferase (Q31DM4; by sequence model)
- Idiomarina loihiensis (strain ATCC BAA-735 / DSM 15497 / L2-TR): ubiA, 4-hydroxybenzoate octaprenyltransferase (Q5QUP3; by sequence model)
- Janthinobacterium sp. (strain Marseille) (Minibacterium massiliensis): ubiA, 4-hydroxybenzoate octaprenyltransferase (A6SUU0; by sequence model)
- Klebsiella pneumoniae subsp. pneumoniae (strain ATCC 700721 / MGH 78578): ubiA, 4-hydroxybenzoate octaprenyltransferase (A6TGU9; by sequence model)
- Klebsiella variicola (strain 342) (Klebsiella pneumoniae): ubiA, 4-hydroxybenzoate octaprenyltransferase (B5XXZ2; by sequence model)
- Legionella pneumophila (strain Corby): ubiA, 4-hydroxybenzoate octaprenyltransferase (A5IBS2; by sequence model)
- Legionella pneumophila (strain Lens): ubiA, 4-hydroxybenzoate octaprenyltransferase (Q5WWR8; by sequence model)
- Legionella pneumophila (strain Paris): ubiA, 4-hydroxybenzoate octaprenyltransferase (Q5X5D5; by sequence model)
- Legionella pneumophila subsp. pneumophila (strain Philadelphia 1 / ATCC 33152 / DSM 7513): ubiA, 4-hydroxybenzoate octaprenyltransferase (Q5ZVL0; by sequence model)
- Marinobacter nauticus (strain ATCC 700491 / DSM 11845 / VT8) (Marinobacter aquaeolei): ubiA, 4-hydroxybenzoate octaprenyltransferase (A1U6P5; by sequence model)
- Marinomonas sp. (strain MWYL1): ubiA, 4-hydroxybenzoate octaprenyltransferase (A6W3L5; by sequence model)
- Methylibium petroleiphilum (strain ATCC BAA-1232 / LMG 22953 / PM1): ubiA, 4-hydroxybenzoate octaprenyltransferase (A2SMA7; by sequence model)
- Methylobacillus flagellatus (strain ATCC 51484 / DSM 6875 / VKM B-1610 / KT): ubiA, 4-hydroxybenzoate octaprenyltransferase (Q1GXB3; by sequence model)
- Methylococcus capsulatus (strain ATCC 33009 / NCIMB 11132 / Bath): ubiA, 4-hydroxybenzoate octaprenyltransferase (Q608Z9; by sequence model)
- Neisseria gonorrhoeae (strain ATCC 700825 / FA 1090): ubiA, 4-hydroxybenzoate octaprenyltransferase (Q5F9S8; by sequence model)
- Neisseria gonorrhoeae (strain NCCP11945): ubiA, 4-hydroxybenzoate octaprenyltransferase (B4RK00; by sequence model)
- Neisseria meningitidis serogroup A / serotype 4A (strain DSM 15465 / Z2491): ubiA, 4-hydroxybenzoate octaprenyltransferase (Q9JV93; by sequence model)
- Neisseria meningitidis serogroup B (strain ATCC BAA-335 / MC58): ubiA, 4-hydroxybenzoate octaprenyltransferase (Q9K083; by sequence model)
- Neisseria meningitidis serogroup C (strain 053442): ubiA, 4-hydroxybenzoate octaprenyltransferase (A9M390; by sequence model)
- Neisseria meningitidis serogroup C / serotype 2a (strain ATCC 700532 / DSM 15464 / FAM18): ubiA, 4-hydroxybenzoate octaprenyltransferase (A1KSZ7; by sequence model)
- Nitrosococcus oceani (strain ATCC 19707 / BCRC 17464 / JCM 30415 / NCIMB 11848 / C-107): ubiA, 4-hydroxybenzoate octaprenyltransferase (Q3JBS8; by sequence model)
- Nitrosomonas europaea (strain ATCC 19718 / CIP 103999 / KCTC 2705 / NBRC 14298): ubiA, 4-hydroxybenzoate octaprenyltransferase (Q82TP2; by sequence model)
- Nitrosomonas eutropha (strain DSM 101675 / C91 / Nm57): ubiA, 4-hydroxybenzoate octaprenyltransferase (Q0AGZ9; by sequence model)
- Nitrosospira multiformis (strain ATCC 25196 / NCIMB 11849 / C 71): ubiA, 4-hydroxybenzoate octaprenyltransferase (Q2Y5S3; by sequence model)
- Paraburkholderia phymatum (strain DSM 17167 / CIP 108236 / LMG 21445 / STM815) (Burkholderia phymatum): ubiA, 4-hydroxybenzoate octaprenyltransferase (B2JGG3; by sequence model)
- Paraburkholderia phytofirmans (strain DSM 17436 / LMG 22146 / PsJN) (Burkholderia phytofirmans): ubiA, 4-hydroxybenzoate octaprenyltransferase (B2SXA0; by sequence model)
- Paraburkholderia xenovorans (strain LB400): ubiA, 4-hydroxybenzoate octaprenyltransferase (Q145H3; by sequence model)
- Paracidovorax citrulli (strain AAC00-1) (Acidovorax citrulli): ubiA, 4-hydroxybenzoate octaprenyltransferase (A1TJR2; by sequence model)
- Pasteurella multocida (strain Pm70): ubiA, 4-hydroxybenzoate octaprenyltransferase (P57970; by sequence model)
- Pectobacterium atrosepticum (strain SCRI 1043 / ATCC BAA-672) (Erwinia carotovora subsp. atroseptica): ubiA, 4-hydroxybenzoate octaprenyltransferase (Q6D9I8; by sequence model)
- Pectobacterium carotovorum subsp. carotovorum (strain PC1): ubiA, 4-hydroxybenzoate octaprenyltransferase (C6DKC9; by sequence model)
- Photobacterium profundum (strain SS9): ubiA, 4-hydroxybenzoate octaprenyltransferase (Q6LVS3; by sequence model)
- Photorhabdus laumondii subsp. laumondii (strain DSM 15139 / CIP 105565 / TT01) (Photorhabdus luminescens subsp. laumondii): ubiA, 4-hydroxybenzoate octaprenyltransferase (Q7MZB6; by sequence model)
- Polaromonas naphthalenivorans (strain CJ2): ubiA, 4-hydroxybenzoate octaprenyltransferase (A1VJ21; by sequence model)
- Polaromonas sp. (strain JS666 / ATCC BAA-500): ubiA, 4-hydroxybenzoate octaprenyltransferase (Q12GA4; by sequence model)
- Polynucleobacter asymbioticus (strain DSM 18221 / CIP 109841 / QLW-P1DMWA-1) (Polynucleobacter necessarius subsp. asymbioticus): ubiA, 4-hydroxybenzoate octaprenyltransferase (A4SZT5; by sequence model)
- Polynucleobacter necessarius subsp. necessarius (strain STIR1): ubiA, 4-hydroxybenzoate octaprenyltransferase (B1XRV6; by sequence model)
- Providencia stuartii: ubiA, 4-hydroxybenzoate octaprenyltransferase (O52366; by sequence model)
- Pseudoalteromonas atlantica (strain T6c / ATCC BAA-1087): ubiA, 4-hydroxybenzoate octaprenyltransferase (Q15ZT9; by sequence model)
- Pseudoalteromonas translucida (strain TAC 125): ubiA, 4-hydroxybenzoate octaprenyltransferase (Q3IHW5; by sequence model)
- Pseudomonas aeruginosa (strain ATCC 15692 / DSM 22644 / CIP 104116 / JCM 14847 / LMG 12228 / 1C / PRS 101 / PAO1): ubiA, 4-hydroxybenzoate octaprenyltransferase (Q9HTK0; by sequence model)
- Pseudomonas aeruginosa (strain LESB58): ubiA, 4-hydroxybenzoate octaprenyltransferase (B7V5P9; by sequence model)
- Pseudomonas aeruginosa (strain UCBPP-PA14): ubiA, 4-hydroxybenzoate octaprenyltransferase (Q02E04; by sequence model)
- Pseudomonas entomophila (strain DSM 28517 / CCUG 61470 / CECT 7985 / L48): ubiA, 4-hydroxybenzoate octaprenyltransferase (Q1I2R3; by sequence model)
- Pseudomonas fluorescens (strain ATCC BAA-477 / NRRL B-23932 / Pf-5): ubiA, 4-hydroxybenzoate octaprenyltransferase (Q4K3L9; by sequence model)
- Pseudomonas fluorescens (strain Pf0-1): ubiA, 4-hydroxybenzoate octaprenyltransferase (Q3K4G3; by sequence model)
- Pseudomonas fluorescens (strain SBW25): ubiA, 4-hydroxybenzoate octaprenyltransferase (C3K4C4; by sequence model)
- Pseudomonas paraeruginosa (strain DSM 24068 / PA7) (Pseudomonas aeruginosa (strain PA7)): ubiA, 4-hydroxybenzoate octaprenyltransferase (A6VEG6; by sequence model)
- Pseudomonas putida (strain ATCC 47054 / DSM 6125 / CFBP 8728 / NCIMB 11950 / KT2440): ubiA, 4-hydroxybenzoate octaprenyltransferase (Q88C65; by sequence model)
- Pseudomonas putida (strain ATCC 700007 / DSM 6899 / JCM 31910 / BCRC 17059 / LMG 24140 / F1): ubiA, 4-hydroxybenzoate octaprenyltransferase (A5WB34; by sequence model)
- Pseudomonas putida (strain GB-1): ubiA, 4-hydroxybenzoate octaprenyltransferase (B0KQB7; by sequence model)
- Pseudomonas putida (strain W619): ubiA, 4-hydroxybenzoate octaprenyltransferase (B1J454; by sequence model)
- Pseudomonas savastanoi pv. phaseolicola (strain 1448A / Race 6) (Pseudomonas syringae pv. phaseolicola (strain 1448A / Race 6)): ubiA, 4-hydroxybenzoate octaprenyltransferase (Q48BQ5; by sequence model)
- Pseudomonas syringae pv. syringae (strain B728a): ubiA, 4-hydroxybenzoate octaprenyltransferase (Q4ZLB4; by sequence model)
- Pseudomonas syringae pv. tomato (strain ATCC BAA-871 / DC3000): ubiA, 4-hydroxybenzoate octaprenyltransferase (Q87U39; by sequence model)
- Psychrobacter arcticus (strain DSM 17307 / VKM B-2377 / 273-4): ubiA, 4-hydroxybenzoate octaprenyltransferase (Q4FR08; by sequence model)
- Psychrobacter cryohalolentis (strain ATCC BAA-1226 / DSM 17306 / VKM B-2378 / K5): ubiA, 4-hydroxybenzoate octaprenyltransferase (Q1Q996; by sequence model)
- Psychromonas ingrahamii (strain DSM 17664 / CCUG 51855 / 37): ubiA, 4-hydroxybenzoate octaprenyltransferase (A1T087; by sequence model)
- Ralstonia nicotianae (strain ATCC BAA-1114 / GMI1000) (Ralstonia solanacearum): ubiA, 4-hydroxybenzoate octaprenyltransferase (Q8XVY9; by sequence model)
- Saccharophagus degradans (strain 2-40 / ATCC 43961 / DSM 17024): ubiA, 4-hydroxybenzoate octaprenyltransferase (Q21DY7; by sequence model)
- Salmonella agona (strain SL483): ubiA, 4-hydroxybenzoate octaprenyltransferase (B5F1Q3; by sequence model)
- Salmonella arizonae (strain ATCC BAA-731 / CDC346-86 / RSK2980): ubiA, 4-hydroxybenzoate octaprenyltransferase (A9MH90; by sequence model)
- Salmonella choleraesuis (strain SC-B67): ubiA, 4-hydroxybenzoate octaprenyltransferase (Q57GZ3; by sequence model)
- Salmonella dublin (strain CT_02021853): ubiA, 4-hydroxybenzoate octaprenyltransferase (B5FQQ8; by sequence model)
- Salmonella enteritidis PT4 (strain P125109): ubiA, 4-hydroxybenzoate octaprenyltransferase (B5QZ59; by sequence model)
- Salmonella gallinarum (strain 287/91 / NCTC 13346): ubiA, 4-hydroxybenzoate octaprenyltransferase (B5R7T3; by sequence model)
- Salmonella heidelberg (strain SL476): ubiA, 4-hydroxybenzoate octaprenyltransferase (B4TDL7; by sequence model)
- Salmonella newport (strain SL254): ubiA, 4-hydroxybenzoate octaprenyltransferase (B4T1S9; by sequence model)
- Salmonella paratyphi A (strain AKU_12601): ubiA, 4-hydroxybenzoate octaprenyltransferase (B5BJV7; by sequence model)
- Salmonella paratyphi A (strain ATCC 9150 / SARB42): ubiA, 4-hydroxybenzoate octaprenyltransferase (Q5PL17; by sequence model)
- Salmonella paratyphi B (strain ATCC BAA-1250 / SPB7): ubiA, 4-hydroxybenzoate octaprenyltransferase (A9N1L3; by sequence model)
- Salmonella paratyphi C (strain RKS4594): ubiA, 4-hydroxybenzoate octaprenyltransferase (C0Q4D9; by sequence model)
- Salmonella schwarzengrund (strain CVM19633): ubiA, 4-hydroxybenzoate octaprenyltransferase (B4TQQ2; by sequence model)
- Salmonella typhi: ubiA, 4-hydroxybenzoate octaprenyltransferase (Q8XGZ7; by sequence model)
- Salmonella typhimurium (strain LT2 / SGSC1412 / ATCC 700720): ubiA, 4-hydroxybenzoate octaprenyltransferase (Q7CPB4; by sequence model)
- Serratia proteamaculans (strain 568): ubiA, 4-hydroxybenzoate octaprenyltransferase (A8GKB7; by sequence model)
- Shewanella amazonensis (strain ATCC BAA-1098 / SB2B): ubiA, 4-hydroxybenzoate octaprenyltransferase (A1S2M4; by sequence model)
- Shewanella baltica (strain OS155 / ATCC BAA-1091): ubiA, 4-hydroxybenzoate octaprenyltransferase (A3CZR1; by sequence model)
- Shewanella baltica (strain OS185): ubiA, 4-hydroxybenzoate octaprenyltransferase (A6WT76; by sequence model)
- Shewanella baltica (strain OS195): ubiA, 4-hydroxybenzoate octaprenyltransferase (A9L4Q8; by sequence model)
- Shewanella baltica (strain OS223): ubiA, 4-hydroxybenzoate octaprenyltransferase (B8E613; by sequence model)
- Shewanella denitrificans (strain OS217 / ATCC BAA-1090 / DSM 15013): ubiA, 4-hydroxybenzoate octaprenyltransferase (Q12S01; by sequence model)
- Shewanella frigidimarina (strain NCIMB 400): ubiA, 4-hydroxybenzoate octaprenyltransferase (Q07XN2; by sequence model)
- Shewanella halifaxensis (strain HAW-EB4): ubiA, 4-hydroxybenzoate octaprenyltransferase (B0TRE7; by sequence model)
- Shewanella loihica (strain ATCC BAA-1088 / PV-4): ubiA, 4-hydroxybenzoate octaprenyltransferase (A3QIF2; by sequence model)
- Shewanella oneidensis (strain ATCC 700550 / JCM 31522 / CIP 106686 / LMG 19005 / NCIMB 14063 / MR-1): ubiA, 4-hydroxybenzoate octaprenyltransferase (Q8EJJ5; by sequence model)
- Shewanella pealeana (strain ATCC 700345 / ANG-SQ1): ubiA, 4-hydroxybenzoate octaprenyltransferase (A8GZR0; by sequence model)
- Shewanella piezotolerans (strain WP3 / JCM 13877): ubiA, 4-hydroxybenzoate octaprenyltransferase (B8CTT5; by sequence model)
- Shewanella putrefaciens (strain CN-32 / ATCC BAA-453): ubiA, 4-hydroxybenzoate octaprenyltransferase (A4YAV1; by sequence model)
- Shewanella sediminis (strain HAW-EB3): ubiA, 4-hydroxybenzoate octaprenyltransferase (A8FQF8; by sequence model)
- Shewanella sp. (strain ANA-3): ubiA, 4-hydroxybenzoate octaprenyltransferase (A0KSE2; by sequence model)
- Shewanella sp. (strain MR-4): ubiA, 4-hydroxybenzoate octaprenyltransferase (Q0HN13; by sequence model)
- Shewanella sp. (strain MR-7): ubiA, 4-hydroxybenzoate octaprenyltransferase (Q0HQR8; by sequence model)
- Shewanella sp. (strain W3-18-1): ubiA, 4-hydroxybenzoate octaprenyltransferase (A1RFH5; by sequence model)
- Shewanella woodyi (strain ATCC 51908 / MS32): ubiA, 4-hydroxybenzoate octaprenyltransferase (B1KKU2; by sequence model)
- Shigella boydii serotype 18 (strain CDC 3083-94 / BS512): ubiA, 4-hydroxybenzoate octaprenyltransferase (B2TX76; by sequence model)
- Shigella boydii serotype 4 (strain Sb227): ubiA, 4-hydroxybenzoate octaprenyltransferase (Q31TU8; by sequence model)
- Shigella dysenteriae serotype 1 (strain Sd197): ubiA, 4-hydroxybenzoate octaprenyltransferase (Q327U7; by sequence model)
- Shigella flexneri: ubiA, 4-hydroxybenzoate octaprenyltransferase (Q83IP7; by sequence model)
- Shigella flexneri serotype 5b (strain 8401): ubiA, 4-hydroxybenzoate octaprenyltransferase (Q0SXQ7; by sequence model)
- Shigella sonnei (strain Ss046): ubiA, 4-hydroxybenzoate octaprenyltransferase (Q3YUU4; by sequence model)
- Sodalis glossinidius (strain morsitans): ubiA, 4-hydroxybenzoate octaprenyltransferase (Q2NR07; by sequence model)
- Stutzerimonas stutzeri (strain A1501) (Pseudomonas stutzeri): ubiA, 4-hydroxybenzoate octaprenyltransferase (A4VGN3; by sequence model)
- Thiobacillus denitrificans (strain ATCC 25259 / T1): ubiA, 4-hydroxybenzoate octaprenyltransferase (Q3SLJ4; by sequence model)
- Tolumonas auensis (strain DSM 9187 / NBRC 110442 / TA 4): ubiA, 4-hydroxybenzoate octaprenyltransferase (C4L7X6; by sequence model)
- Verminephrobacter eiseniae (strain EF01-2): ubiA, 4-hydroxybenzoate octaprenyltransferase (A1WKC0; by sequence model)
- Vesicomyosocius okutanii subsp. Calyptogena okutanii (strain HA): ubiA, 4-hydroxybenzoate octaprenyltransferase (A5CXV6; by sequence model)
- Vibrio atlanticus (strain LGP32) (Vibrio splendidus (strain Mel32)): ubiA, 4-hydroxybenzoate octaprenyltransferase (B7VMA0; by sequence model)
- Vibrio campbellii (strain ATCC BAA-1116): ubiA, 4-hydroxybenzoate octaprenyltransferase (A7N0X0; by sequence model)
- Vibrio cholerae serotype O1 (strain ATCC 39315 / El Tor Inaba N16961): ubiA, 4-hydroxybenzoate octaprenyltransferase (Q9KVP7; by sequence model)
- Vibrio cholerae serotype O1 (strain ATCC 39541 / Classical Ogawa 395 / O395): ubiA, 4-hydroxybenzoate octaprenyltransferase (A5F4H4; by sequence model)
- Vibrio cholerae serotype O1 (strain M66-2): ubiA, 4-hydroxybenzoate octaprenyltransferase (C3LPT6; by sequence model)
- Vibrio parahaemolyticus serotype O3:K6 (strain RIMD 2210633): ubiA, 4-hydroxybenzoate octaprenyltransferase (Q87KM9; by sequence model)
- Vibrio vulnificus (strain CMCP6): ubiA, 4-hydroxybenzoate octaprenyltransferase (Q8DD49; by sequence model)
- Vibrio vulnificus (strain YJ016): ubiA, 4-hydroxybenzoate octaprenyltransferase (Q7MQ87; by sequence model)
- Xanthomonas campestris pv. campestris (strain 8004): ubiA, 4-hydroxybenzoate octaprenyltransferase (Q4UZN6; by sequence model)
- Xanthomonas campestris pv. campestris (strain ATCC 33913 / DSM 3586 / NCPPB 528 / LMG 568 / P 25): ubiA, 4-hydroxybenzoate octaprenyltransferase (Q8PDE8; by sequence model)
- Xanthomonas campestris pv. campestris (strain B100): ubiA, 4-hydroxybenzoate octaprenyltransferase (B0RMR4; by sequence model)
- Xanthomonas citri pv. citri (strain 306): ubiA, 4-hydroxybenzoate octaprenyltransferase (Q8PQD5; by sequence model)
- Xanthomonas euvesicatoria pv. vesicatoria (strain 85-10) (Xanthomonas campestris pv. vesicatoria): ubiA, 4-hydroxybenzoate octaprenyltransferase (Q3BYM7; by sequence model)
- Xanthomonas oryzae pv. oryzae (strain KACC10331 / KXO85): ubiA, 4-hydroxybenzoate octaprenyltransferase (Q5H5R3; by sequence model)
- Xanthomonas oryzae pv. oryzae (strain MAFF 311018): ubiA, 4-hydroxybenzoate octaprenyltransferase (Q2P8F5; by sequence model)
- Xanthomonas oryzae pv. oryzae (strain PXO99A): ubiA, 4-hydroxybenzoate octaprenyltransferase (B2SS70; by sequence model)
- Xylella fastidiosa (strain 9a5c): ubiA, 4-hydroxybenzoate octaprenyltransferase (Q9PH76; by sequence model)
- Xylella fastidiosa (strain M12): ubiA, 4-hydroxybenzoate octaprenyltransferase (B0U2A2; by sequence model)
- Xylella fastidiosa (strain M23): ubiA, 4-hydroxybenzoate octaprenyltransferase (B2I675; by sequence model)
- Xylella fastidiosa (strain Temecula1 / ATCC 700964): ubiA, 4-hydroxybenzoate octaprenyltransferase (Q87F82; by sequence model)
- Yersinia enterocolitica serotype O:8 / biotype 1B (strain NCTC 13174 / 8081): ubiA, 4-hydroxybenzoate octaprenyltransferase (A1JRU3; by sequence model)
- Yersinia pestis: ubiA, 4-hydroxybenzoate octaprenyltransferase (Q7CKP5; by sequence model)
- Yersinia pestis (strain Pestoides F): ubiA, 4-hydroxybenzoate octaprenyltransferase (A4TRU8; by sequence model)
- Yersinia pestis bv. Antiqua (strain Angola): ubiA, 4-hydroxybenzoate octaprenyltransferase (A9QYL1; by sequence model)
- Yersinia pestis bv. Antiqua (strain Antiqua): ubiA, 4-hydroxybenzoate octaprenyltransferase (Q1C0T8; by sequence model)
- Yersinia pestis bv. Antiqua (strain Nepal516): ubiA, 4-hydroxybenzoate octaprenyltransferase (Q1CE95; by sequence model)
- Yersinia pseudotuberculosis serotype I (strain IP32953): ubiA, 4-hydroxybenzoate octaprenyltransferase (Q66FH0; by sequence model)
- Yersinia pseudotuberculosis serotype IB (strain PB1/+): ubiA, 4-hydroxybenzoate octaprenyltransferase (B2K1U4; by sequence model)
- Yersinia pseudotuberculosis serotype O:1b (strain IP 31758): ubiA, 4-hydroxybenzoate octaprenyltransferase (A7FN99; by sequence model)
- Yersinia pseudotuberculosis serotype O:3 (strain YPIII): ubiA, 4-hydroxybenzoate octaprenyltransferase (B1JNE6; by sequence model)

Literature: PMID:11583838, PMID:4552989, PMID:7022156
